Riboflavin biosynthesis in Clavibacter sepedonicus (Clavibacter michiganensis subsp. sepedonicus)

Class: Cofactor biosynthesis

Sub-pathway: riboflavin from 2-hydroxy-3-oxobutyl phosphate and 5-amino-6-(D-ribitylamino)uracil
Step 1 of 2: 6,7-dimethyl-8-ribityllumazine synthase, gene ribH (CMS2879), UniProt B0RC64, EC 2.5.1.78
  (2S)-2-hydroxy-3-oxobutyl phosphate + 5-amino-6-(D-ribitylamino)uracil = 6,7-dimethyl-8-(1-D-ribityl)lumazine + phosphate + 2 H2O + H(+) [RHEA:26152]
  Function: Catalyzes the formation of 6,7-dimethyl-8-ribityllumazine by condensation of 5-amino-6-(D-ribitylamino)uracil with 3,4-dihydroxy-2-butanone 4-phosphate. This is the penultimate step in the biosynthesis of riboflavin.
  Evidence for the pathway: by sequence model
